FabR regulon
Shewanella sp ANA-3, RegPrecise 3

Biological process: Fatty acid biosynthesis
Effector: Unsaturated acyl-ACP; Unsaturated acyl-CoA
Regulator family: TetR
Regulator locus tag: Shewana3_0178
Regulog: FabR - Shewanellaceae
Regulator type: Transcription factor
Regulation mode: repressor
Size: 8 genes in 7 operons
Method: comparative genomics reconstruction; positions are relative to the first gene's start codon

Regulated operons:
- hylII. Site: AGCTTACACGTGTAAGCT at -84 (score 6.4). Genes: hylII (Shewana3_1934): COG1272: Predicted membrane protein hemolysin III homolog.
- lcfE. Site: GCGGTACACTTGTAAGCT at -34 (score 4.8). Genes: lcfE (Shewana3_0080): Long-chain-fatty-acid--CoA ligase (EC 6.2.1.3).
- fadL. Site: AGCGTACAAGTGTACGCT at -311 (score 6.4). Genes: fadL (Shewana3_1450): Long-chain fatty acid transport protein.
- plsC-rraB. Site: AGCTTACAGATGTAAACA at -41 (score 4.9). Genes: plsC (Shewana3_0568): 1-acyl-sn-glycerol-3-phosphate acyltransferase (EC 2.3.1.51); rraB (Shewana3_0569): Ribonuclease E inhibitor RraB.
- fabR. Site: AGCGTACAACTGTAAGCT at -119 (score 6.2). Genes: fabR (Shewana3_0178): Unsaturated fatty acid biosythesis repressor FabR, TetR family.
- fabA. Site: AGCTTACACGTGTTCGCT at -54 (score 6.3). Genes: fabA (Shewana3_1606): 3-hydroxydecanoyl-[acyl-carrier-protein] dehydratase (EC 4.2.1.60).
- OLE1. Site: AGCTTACAGTTGTACGCT at -21 (score 6.2). Genes: OLE1 (Shewana3_0177): Fatty acid desaturase (EC 1.14.19.1).
